ARHGEF12 (Rho guanine nucleotide exchange factor (GEF) 12)
Signalling relations curated in SPIKE. Organism: Homo sapiens.

Member of: RhoGEFs (family); ARHGEFs (family)
Upstream: ATM regulates (effect not stated) ARHGEF12 by phosphorylation [Matsuoka 2007, PMID 17525332]
Interacts with: HEATR6 [PMID 16192269]; ABCA1 (Y2H) [PMID 17145710]; IGF1R [PMID 11724822]; RHOA (Y2H) [PMID 17145710]